# NPTXR
Organism: Homo sapiens
Identifier: O95502
Protein name: Neuronal pentraxin receptor

Regulation collected from pathway and interaction resources:
- NPTX1 (Neuronal pentraxin-1) acts on NPTXR [CellTalkDB, HINT, HPRD; PMID 31969807, 10748068, 33961781]
- NPTX2 (Neuronal pentraxin-2) acts on NPTXR [CellTalkDB, HINT, HPRD; PMID 31969807, 10748068, 33961781]

Intercellular roles and location: intracellular, receptor, transmembrane